FKBP11 affects the formation and progression of AAD
Weighted Gene Co-expression Network Analysis Identifies FKBP11 as a Key Regulator in Acute Aortic Dissection through a NF-kB Dependent Pathway. Tao Wang, et al. Front Physiol. 2017;8:1010. PMC5723018, F9

Proposed model of how FKBP11 affects the formation and progression of AAD. In response to environmental stress (such as Ang II), FKBP11 expression was induced in endothelium of the dissected aorta and it could provoke the pro-inflammatory state of the endothelial cells by interacting with NF-kB p65 subunit and promoting its nuclear translocation, and the produced pro-inflammatory cytokines further facilitated the circulating monocytes transmigrating through the endothelium to the middle layer of the aorta, where they differentiated into active macrophages and secreted MMPs and other ECM degrading proteins, finally promoted the formation and progression of aortic dissection.

Text mining of the figure suggests these Homo sapiens genes: FKBP11, MMP9, VCAM1, IL1B
